Reaction: 4,4'-diapophytoene:FAD oxidoreductase
KEGG reaction R09746

Equation:
4,4'-Diaponeurosporene + FAD <=> 4,4'-Diapolycopene + FADH2

Compounds:
  FAD (C00016, C27H33N9O15P2)
  FADH2 (C01352, C27H35N9O15P2)
  4,4'-Diaponeurosporene (C16145, C30H42)
  4,4'-Diapolycopene (C19797, C30H40)

Substrate-product pairs:
  FAD / FADH2 (RC00126)
  4,4'-Diaponeurosporene / 4,4'-Diapolycopene (RC01214)

Pathways:
  Carotenoid biosynthesis (map00906)
  Biosynthesis of secondary metabolites (map01110)

Enzymes:
  4,4'-diapophytoene desaturase (4,4'-diapolycopene-forming) (EC 1.3.8.2)

Orthologs:
  4,4'-diapophytoene desaturase (crtN, K10209)

Cross-references:
  RHEA: 31410
